Considerations for Sex-Cognizant Research in Exercise Biology and Medicine
Considerations for Sex-Cognizant Research in Exercise Biology and Medicine. Samia M. O'Bryan, et al. Front Sports Act Living. 2022;4:903992. PMC9204149, F4

The commonly understood electron transport chain, simplified (male), results in ROS buildup, a consequence of increased O2 diffusion into the mitochondria and subsequent consumption by CIV, greater ADP influx (due to greater ADP sensitivity) and ATP production. The parallel pathway (female) is depicted, however the degree in which it functions over or in conjunction with the common pathway (male) is not fully understood. Briefly: Decreased O2 consumption in peripheral tissues may have induced adaptation of mitochondria in females to require more efficient control of energy production, as evidenced by human and animal studies (in text). Decreased ADP sensitivity (sex differences in VDAC and ANT regulation unknown) in females would prevent large influx of ADP from the cytosol, reducing the production of ROS overall. Estrogen represses Ucp3 expression, preventing energy dissipation, and reduces proton transport into the mitochondria, a possible strategy for energy conservation and a response to decreased ROS production. Increased Malonyl-CoA production, inhibits CPT1 transport of free fatty acids into the mitochondria, resulting in greater triglyceride production in the cytosol and a more controlled energy production within the mitochondria. Greater CII involvement (female), requiring less proton influx may control production of ROS further. Overall, these adaptations suggest that females exhibit an efficient control of ATP production while simultaneously reducing ROS production. Created with BioRender.com. ADP, adenosine diphosphate; ATP, adenosine triphosphate; ANT, adenosine nucleotide translocase; VDAC, voltage-dependent anion channel; CC, cytochrome c; UCP3, uncoupling protein 3; CPT1, carnitine palmitoyltransferase; Complex I, II, II, IV; E2, estradiol; FFA, free fatty acid; ER-beta, estrogen receptor beta; NAD+, nicotinamide adenine dinucleotide; ROS, reactive oxygen species; Q, coenzyme Q; H+, proton.

Automatic matches of the figure's words to Homo sapiens gene names (unchecked): VDAC1, VDAC2, VDAC3, ATP8A2, WDTC1, SLC25A4, SLC25A6, CPT1A, CPT2, CHPT1, ESR2, UCP3
